Organism: Candida albicans (strain WO-1) (Yeast)

Member: Phosphatidylethanolamine N-methyltransferase, gene CHO2, UniProt C4YL78, EC 2.1.1.17
  a 1,2-diacyl-sn-glycero-3-phosphoethanolamine + S-adenosyl-L-methionine = a 1,2-diacyl-sn-glycero-3-phospho-N-methylethanolamine + S-adenosyl-L-homocysteine + H(+) [RHEA:11164]
  Location: Endoplasmic reticulum membrane; Multi-pass membrane protein
  Function: Catalyzes the first step of the methylation pathway of phosphatidylcholine biosynthesis, the SAM-dependent methylation of phosphatidylethanolamine (PE) to phosphatidylmonomethylethanolamine (PMME).
  Evidence for the pathway: by sequence model

Pathway: phosphatidylcholine biosynthesis (phospholipid metabolism) in Candida albicans (strain WO-1) (Yeast).
